Class: enzyme

Ligands:
Cdc2-like kinase inhibitor (inhibitor, inhibition; pIC50 7.7; mouse; PMID 18077363)
Cdc2-like kinase inhibitor (inhibitor, inhibition; pKi 8.0; mouse; PMID 18077363)
KH-CB19 (inhibitor, inhibition, selective; pIC50 7.7; human; PMID 21276940)
ML315 (inhibitor, inhibition; pIC50 7.2; human; PMID 23642479)
MW01 (inhibitor, inhibition; pIC50 6.6; human; PMID 37506701)
MW05 (inhibitor, inhibition; pIC50 5.7; human; PMID 37506701)
compound 17 [PMID: 23642479] (inhibitor, inhibition; pIC50 8.7; human; PMID 23642479)
compound 2 [PMID: 22560567] (inhibitor, inhibition; pIC50 6.7; human; PMID 21295469)
compound 3b [PMID: 23454515] (inhibitor, inhibition; pIC50 7.2; mouse; PMID 23454515)
leucettine L41 (inhibitor, inhibition; pIC50 10.8; mouse; PMID 21615147)

Target: CDC like kinase 1
Family: CLK family
Genes: human CLK1; mouse Clk1; rat Clk1